Pathway figure: Autophagy by plant hormones
Paper: Autophagy Dances with Phytohormones upon Multiple Stresses. Yifan Li, et al. Plants (Basel). 2020 Aug;9(8):1038. PMC7463709, F2

Caption: Regulation of autophagy by plant hormones. Phytohormones can modulate autophagy at the transcriptional level and through protein regulations. In respect to the former, the transcription factors ethylene response factor 5 (ERF5) in ethylene pathway and brassinazole-resistant 1 (BZR1) in the brassinolide (BR) pathway directly bind to the corresponding ATG promoters and then activate gene expression to promote autophagy. In contrast, the auxin regulator auxin response factor (ARF) also likely binds to the AtATG8 promoter to repress its expression, eventually leading to attenuating autophagy activity. In addition, auxin also can repress autophagy by promoting target of rapamycin (TOR) activity. On another hand, abscisic acid (ABA) can promote the SnRK2 and TSPO to positively regulate autophagy. By contrast, gibberellin (GA) seems to antagonize ABA in regulating autophagy through inhibiting SnRK2 activity. Alternatively, GA may also directly modulate autophagy through an unknown component. Jasmonic acid (JA) and salicylic acid (SA) induce the expression of WRKY33, and then WRKY33 directly triggers the expression of ATG genes, consequently promoting autophagy. Solid lines represent the activation or repression with known evidence. Dashed lines represent the proposed activation or repression.
